ZBTB16 (Homo sapiens): relations recorded in PhosphoSitePlus

ZBTB16 has its phosphorylation controlled by CDK2 [PMID 18246121, 22115753].